thioperamide
Danio rerio, Comparative Toxicogenomics Database, MeSH C052075

Interactions in context:
- thioperamide binds to and results in decreased activity of HRH3 protein (PMID 10899947)
- thioperamide inhibits the reaction [alpha-methylhistamine binds to HRH3 protein] (PMID 10899947)
